[125I]sauvagine (frog)
Type: peptide

Targets:
1. CRF1 receptor [CRHR1] (agonist, full agonist; pKd 9.8-10.0; human; PMID 15450949, 11123370)
2. CRF2 receptor [CRHR2] (agonist, full agonist; pKd 9.6-9.8; human; PMID 15450949, 11123370)